Organism: Chlorobaculum tepidum (strain ATCC 49652 / DSM 12025 / NBRC 103806 / TLS) (Chlorobium tepidum)

Sub-pathway: 1,4-dihydroxy-2-naphthoate from chorismate
Step 2 of 7: 2-succinyl-5-enolpyruvyl-6-hydroxy-3-cyclohexene-1-carboxylate synthase, gene menD (CT1839), UniProt Q8KBE8, EC 2.2.1.9
  isochorismate + 2-oxoglutarate + H(+) = 5-enolpyruvoyl-6-hydroxy-2-succinyl-cyclohex-3-ene-1-carboxylate + CO2 [RHEA:25593]
  Cofactors: Mg(2+), Mn(2+), thiamine diphosphate
  Evidence for the pathway: by sequence model

Pathway: 1,4-dihydroxy-2-naphthoate biosynthesis (quinol/quinone metabolism) in Chlorobaculum tepidum (strain ATCC 49652 / DSM 12025 / NBRC 103806 / TLS) (Chlorobium tepidum).
